Relations of Homo sapiens ERVE-1 in Comparative Toxicogenomics Database, through Pathway Commons

ERVE-1 is affected by sodium arsenite [PMID 34032870].